HOXB5: innate immunity interactions
Curated in InnateDB. Organism: Homo sapiens.

- TRIM23 interacts with HOXB5 (physical association). two hybrid, PMID 25416956